MNXR104955: Glucuronidated compound transport

Reaction: testosterone 17-O-(beta-D-glucuronate) [side 1] + H(+) [side 2] + ADP [side 2] + phosphate [side 2] = testosterone 17-O-(beta-D-glucuronate) [side 2] + ATP [side 2] + H2O [side 2]
Mass and charge balanced. Transport between compartments.
Compounds:
- testosterone 17-O-(beta-D-glucuronate) (MNXM1104136; chebi:136639), C25H35O8, charge -1, SMILES C[C@]12CC[C@H]3[C@@H](CCC4=CC(=O)CC[C@@]43C)[C@@H]1CC[C@@H]2O[C@@H]1O[C@H](C(=O)[O-])[C@@H](O)[C@H](O)[C@H]1O
- H(+) (MNXM1; mnx:PROTON), H, charge 1, SMILES [H+]
- ADP (MNXM40333; chebi:456216), C10H12N5O10P2, charge -3, SMILES NC1=NC=NC2=C1N=CN2[C@@H]1O[C@H](COP(=O)([O-])OP(=O)([O-])[O-])[C@@H](O)[C@H]1O
- phosphate (MNXM9; chebi:43474), HO4P, charge -2, SMILES [H]OP(=O)([O-])[O-]
- ATP (MNXM3; chebi:30616), C10H12N5O13P3, charge -4, SMILES NC1=NC=NC2=C1N=CN2[C@@H]1O[C@H](COP(=O)([O-])OP(=O)([O-])OP(=O)([O-])[O-])[C@@H](O)[C@H]1O
- H2O (WATER; mnx:WATER), H2O, charge 0, SMILES [H]O[H]

The same reaction in each source database:
- BiGG TSTSTERONEGLCte (Glucuronidated compound transport): ADP C10H12N5O10P2 [cytosol] + H+ [cytosol] + Phosphate [cytosol] + Testosterone 3-glucosiduronic acid [extracellular] = ATP C10H12N5O13P3 [cytosol] + H2O H2O [cytosol] + Testosterone 3-glucosiduronic acid [cytosol]
- VMH TSTSTERONEGLCte: Water [cytosol] + ATP [cytosol] + testosterone 3-glucosiduronic acid [cytosol] => h [cytosol] + ADP [cytosol] + hydrogenphosphate [cytosol] + testosterone 3-glucosiduronic acid [extracellular]
